A KEGG ortholog group

## Reactions catalysed
- UDP-2-acetamido-4-amino-2,4,6-trideoxy-alpha-D-glucose + D-Alanine <=> UDP-2-acetamido-4-(D-alanylamino)-2,4,6-trideoxy-alpha-D-glucopyranose + H2O (R12557)

## Pathways
- O-Antigen nucleotide sugar biosynthesis (map00541)
- Metabolic pathways (map01100)
- Biosynthesis of nucleotide sugars (map01250)

## Modules
- CMP-Leg5Ac7Ala biosynthesis, UDP-GlcNAc => CMP-Leg5Ac7Ala (M01012)

The ortholog described above: UDP-N-acetylbacillosamine alanyltransferase
KEGG ortholog K24303
Symbol: lea3

## References
- Li X et al. Structural and genetic characterization of the O-antigen of Escherichia coli O161 containing a derivative of a higher acidic diamino sugar, legionaminic acid. Carbohydr Res 345:1581-7 (2010) doi:10.1016/j.carres.2010.04.008
- McDonald ND et al. Structural and functional characterization of a modified legionaminic acid involved in glycosylation of a bacterial lipopolysaccharide. J Biol Chem 293:19113-19126 (2018) doi:10.1074/jbc.RA118.004966
